Candidate Homo sapiens genes, from OCR of the figure and alias matching: RUNX2, SP7, CTNNB1, IHH
Candidate Mus musculus genes, from OCR of the figure and alias matching: Runx2, Sp7, Ctnnb1, Ihh

Caption: Regulation of osteoblast proliferation and differentiation by transcription factors. Runx2 induces the differentiation of multipotent mesenchymal cells into preosteoblasts. Ihh is required for the expression of Runx2 in the perichondrium of endochondral bones. Runx2 induces Sp7 expression, and Runx2, Sp7, and canonical Wnt signaling induce the differentiation of preosteoblasts into immature osteoblasts. Runx2 and Sp7 are also involved in the maturation of osteoblasts. Runx2 regulates the proliferation of preosteoblasts by inducing Fgfr2 and Fgfr3. Runx2 expression and that of hedgehog, Fgf, and Wnt signaling pathway genes, and Sp7 are reciprocally regulated.
Paper: Regulation of Proliferation, Differentiation and Functions of Osteoblasts by Runx2. Toshihisa Komori. Int J Mol Sci. 2019 Apr;20(7):1694. PMC6480215, F1
Pathway figure: Regulation of osteoblast proliferation and differentiation by transcription factors
